isolariciresinol
Mus musculus, Comparative Toxicogenomics Database, MeSH C060284

Interactions in context:
- isolariciresinol inhibits the reaction [Lipopolysaccharides results in increased expression of PTGS2 protein] (PMID 21191767)

Effects on cell and tissue processes:
- isolariciresinol results in decreased astrocyte cell migration, in Brain, Astrocytes, Cells, Cultured (PMID 24963869)
- isolariciresinol inhibits the reaction [[Lipopolysaccharides results in increased cyclooxygenase pathway] which results in increased secretion of Dinoprostone], in RAW 264.7 Cells (PMID 21191767)
- isolariciresinol results in increased neuron projection development, in Cerebellum, Neurons, Cells, Cultured (PMID 24963869)
- isolariciresinol results in increased neuron projection development, in Spinal Cord, Motor Neurons, Cells, Cultured (PMID 24963869)
- isolariciresinol results in increased neuron projection development, in Ganglia, Spinal, Neurons, Cells, Cultured (PMID 24963869)
- isolariciresinol inhibits the reaction [[Lipopolysaccharides results in increased nitric oxide production involved in inflammatory response] which results in increased secretion of Nitric Oxide], in RAW 264.7 Cells (PMID 21191767)
- isolariciresinol inhibits the reaction [[Lipopolysaccharides results in increased positive regulation of nitric oxide biosynthetic process] which results in increased secretion of Nitric Oxide], in RAW 264.7 Cells (PMID 21191767)
- isolariciresinol inhibits the reaction [[Lipopolysaccharides results in increased prostaglandin production involved in inflammatory response] which results in increased secretion of Dinoprostone], in RAW 264.7 Cells (PMID 21191767)
- isolariciresinol results in increased Schwann cell development, in Ganglia, Spinal, Schwann Cells, Cells, Cultured (PMID 24963869)
